Relations of Homo sapiens PAX7 in Comparative Toxicogenomics Database, through Pathway Commons
Gene-to-gene relations here were derived automatically, often by joining two papers through a shared chemical. They need not mean that one gene acts on the other.

PAX7 has its expression controlled by INS [PMID 28628672]; NOG [PMID 27188386]; PPARA [PMID 19710929].
PAX7 is affected by 17beta-estradiol [PMID 23373633]; 3-isobutyl-1-methyl-7H-xanthine [PMID 28628672]; 4,4'-sulfonyldiphenol [PMID 31601247]; Aflatoxin B2 alpha [PMID 30157460]; N(alpha)-methyl-L-tryptophan [PMID 31054353]; afimoxifene [PMID 23373633]; aflatoxin B1 [PMID 30157460]; all-trans-retinoic acid [PMID 21934132]; arsenite(3-) [PMID 23974009]; atrazine [PMID 22378314]; belinostat [PMID 26272509, 27188386]; benzo[a]pyrene [PMID 27901495, 30157460]; benzo[e]pyrene [PMID 30157460]; bis(2-ethylhexyl) phthalate [PMID 31163220]; bisphenol A [PMID 28628672, 31601247]; bisphenol F [PMID 28628672]; butanal [PMID 26079696]; carbamazepine [PMID 25979313]; dexamethasone [PMID 28628672]; dorsomorphin [PMID 27188386]; fonofos [PMID 22847954]; indometacin [PMID 28628672]; irinotecan [PMID 18927307]; mercury dibromide [PMID 27188386]; methapyrilene [PMID 30157460].
PAX7 is affected by p-chloromercuribenzoic acid [PMID 26272509, 27188386]; panobinostat [PMID 26272509, 27188386]; paracetamol [PMID 26690555]; parathion [PMID 22847954]; pirinixic acid [PMID 19710929]; rifampicin [PMID 24552687]; silicon dioxide [PMID 34973136]; terbufos [PMID 22847954]; trichostatin A [PMID 24935251, 26272509, 27188386]; valproic acid [PMID 23179753, 24383497, 24896083, 25979313, 26272509, 27188386 and 1 more]; vorinostat [PMID 26272509, 27188386].